Organism: Homo sapiens

Regulation collected from pathway and interaction resources:
AR (Androgen receptor) regulates transcription of [this gene product] [HTRIdb; PMID 20610535]
FOXP3 (Forkhead box protein P3) regulates transcription of [this gene product] [HTRIdb; PMID 20554955]

Intercellular roles and location: intracellular

Target: PRORP
Identifier: O15091
Protein name: Mitochondrial ribonuclease P catalytic subunit